Variant: PSEN1 mutation
KEGG variant 5663v1, Homo sapiens
Type: Loss of function
Gene: PSEN1  presenilin-1 isoform I-467

Variations
mutations; OmimVar: 104311

Networks
Alzheimer disease (nt06460)
Pathways of neurodegeneration (nt06466)
NOTCH signaling (nt06511)
Unfolded protein response (nt06534)

Diseases
Alzheimer disease (H00056)
Acne inversa (H00681)

References
Dolzhanskaya N et al. A novel p.Leu(381)Phe mutation in presenilin 1 is associated with very early onset and unusually fast progressing dementia as well as lysosomal inclusions typically seen in Kufs disease. J Alzheimers Dis 39:23-7 (2014) doi:10.3233/JAD-131340
Matsubara-Tsutsui M et al. Molecular evidence of presenilin 1 mutation in familial early onset dementia. Am J Med Genet 114:292-8 (2002) doi:10.1002/ajmg.10250
Ataka S et al. A novel presenilin-1 mutation (Leu85Pro) in early-onset Alzheimer disease with spastic paraparesis. Arch Neurol 61:1773-6 (2004) doi:10.1001/archneur.61.11.1773
Rogaeva E et al. PS1 Alzheimer's disease family with spastic paraplegia: the search for a gene modifier. Neurology 61:1005-7 (2003) doi:10.1212/wnl.61.7.1005
Wang B et al. Gamma-secretase gene mutations in familial acne inversa. Science 330:1065 (2010) doi:10.1126/science.1196284
